Folh1 (MGI:MGI:1858193)
Organism: Mus musculus
Type: Gene Ontology causal activity model

Annotated activities:
- Folh1 has carboxypeptidase activity [direct assay: PMID 21908619]
- Folh1 has dipeptidase activity [direct assay: PMID 21908619]
- Folh1 acts causally upstream of or within proteolysis [direct assay: PMID 21908619]
- Folh1 acts causally upstream of or within folic acid-containing compound metabolic process [direct assay: PMID 11210180]
- Folh1 has peptidase activity [direct assay: PMID 11210180]
Other statements:
- Folh1 (located in membrane) [direct assay: PMID 21908619]
- Folh1 (located in plasma membrane) [direct assay: PMID 11210180]